A KEGG ortholog group

Diseases
* Y-linked spermatogenic failure (H02534)

Functional classification
* KEGG Orthology (KO) > Brite Hierarchies > Protein families: genetic information processing > Chromosome and associated proteins
* Enzymes > 2. Transferases > 2.3  Acyltransferases > 2.3.1  Transferring groups other than aminoacyl groups > 2.3.1.48  histone acetyltransferase
* Chromosome and associated proteins > Eukaryotic type > Histone modification proteins > HATs (histone acetyltransferases)

This ortholog is chromodomain protein Y.
KEGG ortholog K00653
Symbol: CDY
EC: 2.3.1.48

Genes in model organisms
* Homo sapiens (human): CDYL2, CDY2B, CDY1B, CDY1, CDYL, CDY2A
* Mus musculus (house mouse): Cdyl, Cdyl2
* Rattus norvegicus (rat): Cdyl2, Cdyl
* Danio rerio (zebrafish): cdyl

Cross-references
* GO: 0004402

References
* Fischle W et al. Specificity of the chromodomain Y chromosome family of chromodomains for lysine-methylated ARK(S/T) motifs. J Biol Chem 283:19626-35 (2008) doi:10.1074/jbc.M802655200
* Zhang Y et al. Corepressor protein CDYL functions as a molecular bridge between polycomb repressor complex 2 and repressive chromatin mark trimethylated histone lysine 27. J Biol Chem 286:42414-25 (2011) doi:10.1074/jbc.M111.271064
